Relations of Homo sapiens GOLT1B in Comparative Toxicogenomics Database, through Pathway Commons
Gene-to-gene relations here were derived automatically, often by joining two papers through a shared chemical. They need not mean that one gene acts on the other.

GOLT1B has its state changed by AQP7 [PMID 11972053, 32406909]; AQP9 [PMID 11972053, 19341753, 32406909]; AS3MT [PMID 28537708, 32406909]; CTSL [PMID 23968587, 32406909]; GSTO1 [PMID 16930657, 32406909]; PNP [PMID 12928150, 19248796, 32406909]; SLCO1B1 [PMID 16479312, 32406909].
GOLT1B is affected by 2,2',4,4'-Tetrabromodiphenyl ether [PMID 31675489]; 3,3',5,5'-tetrabromobisphenol A [PMID 31675489]; Bisphenol B [PMID 34186270]; CGP 52608 [PMID 28238834]; Copper [PMID 20971185]; Delta(9)-tetrahydrocannabinol [PMID 29691375]; Resveratrol [PMID 23557933]; acrolein [PMID 32699268]; aflatoxin B1 [PMID 27153756]; alpha-pinene [PMID 32699268]; aristolochic acid A [PMID 33212167]; arsenite(3-) [PMID 32406909]; bisphenol A [PMID 31601247, 31675489]; bisphenol F [PMID 34186270]; copper(II) sulfate [PMID 19549813]; cyclosporin A [PMID 20106945, 21632981, 25562108]; decabromodiphenyl ether [PMID 31675489]; dicrotophos [PMID 28302478]; folic acid [PMID 21867686, 25629700]; formaldehyde [PMID 23649840]; ivermectin [PMID 32959892]; lead(0) [PMID 19921347]; methyl methanesulfonate [PMID 23649840]; methylmercury chloride [PMID 23103053, 28001369]; methylparaben [PMID 31745603].
GOLT1B is affected by nickel atom [PMID 25583101]; ozone [PMID 32699268]; picoxystrobin [PMID 33512557]; valproic acid [PMID 17292431, 17963808, 21427059, 23179753, 25979313, 29501571]; volatile organic compound [PMID 32699268].
GOLT1B is in a complex with G3BP1; RORA.